EC 3.2.1.1: alpha-amylase (BRENDA) (part 24 of 48)

Specific activity (continued):
- 2539 µmol/min/mg; Cryptococcus sp. (in: Fungi) [Iefuji 1996]
- 254 µmol/min/mg (purified recombinant His-tagged enzyme, pH 5.0, 45°C, substrate soluble starch); Ruminococcus bromii [Jung 2019]
- 2551 µmol/min/mg (purified native enzyme, soluble starch, pH 4.5, 35°C); Lactococcus lactis [Wasko 2010]
- 26493 µmol/min/mg (purified native enzyme, pH 6.0, 80°C, substrate soluble starch); Geobacillus sp. K1C [Sudan 2018]
- 267 µmol/min/mg (after 23fold purification, at 42°C); Bacillus sp. (in: Bacteria) [Asoodeh 2010]
- 27.96 µmol/min/mg (purified recombinant enzyme, pH 7.0, 25°C, substrate soluble starch); Arthrobacter agilis [Kim 2017]
- 270.59 µmol/min/mg (immobilized enzyme, pH 6.0, 55°C); Bacillus sp. MB6 [Paul 2017]
- 27065 µmol/min/mg (the purified enzyme, one unit of amylase activity is defined as the amount of enzyme that released 1 micromol of maltose per minute per ml under the assay conditions, pH 7.0, 60°C); Anoxybacillus sp. AH1 [Acer 2016]
- 2709.1 µmol/min/mg (pH 6.5, 60°C, substrate corn starch); Thermomyces dupontii [Wang 2019]
- 2814.3 µmol/min/mg (pH 6.5, 60°C, substrate soluble starch); Thermomyces dupontii [Wang 2019]
- 2868.6 µmol/min/mg (pH 6.5, 60°C, substrate sweet potato starch); Thermomyces dupontii [Wang 2019]
- 29.4 µmol/min/mg (purified recombinant His-tagged chimeric mutant enzyme AmyP-Cr, pH 7.5, 40°C, substrate mung bean starch); uncultured bacterium [Peng 2018]
- 2902.26 µmol/min/mg (purified enzyme, pH 5.0, 100°C, substrate starch); Bacillus licheniformis [Wu 2018]
- 3.1 µmol/min/mg (enzyme immobilized on aminoalkylsilane-alumina); Bacillus subtilis [Abdel-Naby 1998]
- 3101.9 µmol/min/mg (pH 6.5, 60°C, substrate amylose); Thermomyces dupontii [Wang 2019]
- 327 µmol/min/mg (purified enzyme); Vibrio sp. [Najafi 2005a]
- 327 µmol/min/mg (purified enzyme, pH 6.5, 60°C); Vibrio sp. [Homaei 2016]
- 33.2 µmol/min/mg (purified recombinant His-tagged chimeric mutant enzyme AmyP-Cr, pH 7.5, 40°C, substrate wheat starch); uncultured bacterium [Peng 2018]
- 349 µmol/min/mg; Thermomyces lanuginosus [Petrova 2000]
- 36.7 µmol/min/mg (purified enzyme without Ca2+, pH 8.0, 20°C); Pseudoalteromonas sp. 2-3 [Sanchez 2019]
- 3644 µmol/min/mg; Pyrococcus furiosus [Wang 2007]
- 371 µmol/min/mg; Lysobacter brunescens [von Tigerstrom 1987]
- 384 µmol/min/mg (purified recombinant His-tagged enzyme, pH 5.0, 45°C, substrate amylose); Ruminococcus bromii [Jung 2019]
- 384.6 µmol/min/mg (purified enzyme, pH 5.5, temperature not specified in the publication); Glycine max [Kumari 2010]
- 39.6 µmol/min/mg (purified recombinant His-tagged wild-type enzyme AmyP, pH 7.5, 40°C, substrate maize starch); uncultured bacterium [Peng 2018]
- 3900 µmol/min/mg (pH 6.0, at 98°C); Pyrococcus furiosus [Dong 1997]
- 4.16 µmol/min/mg (purified recombinant enzyme, pH 5.5, 60°C); Saitozyma flava [Galdino 2011]
- 402.02 µmol/min/mg (partially purified enzyme, pH 6.0, 55°C); Bacillus sp. MB6 [Paul 2017]
- 4076 µmol/min/mg (hydrolysis of starch); Lactobacillus amylovorus [Rodriguez Sanoja 2000]
- 410 µmol/min/mg; Aspergillus oryzae [Chang 1995]
- 4133 µmol/min/mg (purified enzyme); Bacillus subtilis [Najafi 2005b]
- 42 µmol/min/mg (purified enzyme form I); Mytilus galloprovincialis [Lombrana 2005]
- 42.36 µmol/min/mg (crude extract); Bacillus mojavensis [Hmidet 2010]
- 4215.91 µmol/min/mg (purified enzyme, pH 7.0, 50°C); Laceyella sacchari [Shukla 2015]
- 4221 µmol/min/mg; Bacillus sp. (in: Bacteria) [Hagihara 2001]
- 426.7 µmol/min/mg (purified recombinant His-tagged chimeric mutant enzyme AmyP-Cr, pH 7.5, 40°C); Cryptococcus sp. S-2 [Peng 2018]
- 426.7 µmol/min/mg (purified recombinant His-tagged chimeric mutant enzyme AmyP-Cr, pH 7.5, 40°C, substrate raw rice starch); uncultured bacterium [Peng 2018]
- 44 µmol/min/mg (purified enzyme, pH and temperature not specified in the publication); Bacillus cereus [Homaei 2016]
- 4410 µmol/min/mg (purified enzyme from honey); Apis mellifera [Babacan 2005]
- 46.1 µmol/min/mg (purified recombinant His-tagged enzyme, pH 5.0, 45°C, substrate amylopectin); Ruminococcus bromii [Jung 2019]
- 464 µmol/min/mg; Tulipa gesneriana [Ranwala 2000]
- 48.1 µmol/min/mg (purified native enzyme, pH 7.0, 50°C); Aspergillus flavus [Karim 2018]
- 48.8 µmol/min/mg (pH 6, 35°C); Lasiodiplodia theobromae [Adejuwon 2011]
- 482.4 µmol/min/mg; Bacillus subtilis [Nagarajan 2006]
- 487.5 µmol/min/mg (pH 8.5, 70°C); Halorubrum xinjiangense [Moshfegh 2013]
- 487.5 µmol/min/mg (pH 8.5, 70°C, reducing sugar produced); Halorubrum xinjiangense [Moshfegh 2013]
- 5.1 µmol/min/mg (enzyme immobilized on DEAE-cellulose); Bacillus subtilis [Abdel-Naby 1998]
- 5.33 µmol/min/mg (pH 7.0, temperature not specified in the publication); Alcaligenes faecalis [Sen 2014]
- 5.6 µmol/min/mg; Mycothermus thermophilus [Aquino 2003a]
- 5.6 µmol/min/mg (substrate starch, pH 5.5, 60°C); Mycothermus thermophilus [Aquino 2003b]
- 50 µmol/min/mg; Bacteria [Sugita 1997]
- 5009 µmol/min/mg; Bacillus sp. (in: Bacteria) [Igarashi 1998]
- 513.4 µmol/min/mg (pH 6.5, 60°C, substrate pullulan); Thermomyces dupontii [Wang 2019]
- 523 µmol/min/mg (pH 6, 35°C); Aspergillus flavus [Adejuvon 2018]
- 548 µmol/min/mg; Nocardiopsis sp. [Zhang 2008]
- 55.77 µmol/min/mg (commercial enzyme preparation, solution, pH 6.9, 37°C, in presence of 4 mg/ml Sorghum procyanidin tetramer); Homo sapiens [Zhao 2018]
- 5500 µmol/min/mg; Homo sapiens [Rydberg 2002]
- 58 µmol/min/mg (purified enzyme); Bacillus amyloliquefaciens [De 2005]
- 59 µmol/min/mg (crude extract, at 65°C); Geobacillus sp. [Mollania 2010]
- 595.5 µmol/min/mg (purified native wild-type enzyme, pH 5.0, 20°C); Microbacterium foliorum [Roohi 2018]
- 60 µmol/min/mg (purified recombinant enzyme, pH 3.0, 25°C, substrate soluble starch); Arthrobacter agilis [Kim 2017]
- 61.65 µmol/min/mg (purified recombinant enzyme, pH 7.0, 60°C); Thermobifida fusca [Yang 2010b]
- 627.5 µmol/min/mg (purified enzyme, pH 5.5, 50°C); Aspergillus oryzae [Bhanja Dey 2015]
- 63 µmol/min/mg; Vigna angularis [Mar 2003]
- 648.2 µmol/min/mg (after 15.3fold purification); Bacillus mojavensis [Hmidet 2010]
- 648.2 µmol/min/mg (purified enzyme); Bacillus mojavensis [Hmidet 2010]
- 654 µmol/min/mg; Rattus norvegicus [Reddy 1987]
- 7.4 µmol/min/mg (purified recombinant His-tagged wild-type enzyme AmyP, pH 7.5, 40°C, substrate wheat starch); uncultured bacterium [Peng 2018]
- 7.7 µmol/min/mg (intestine alpha-amylase); Ascaris suum [Zoltowska 2001]
- 7.986 µmol/min/mg (after 8.4fold purification, at 40°C); Citrus sinensis [Mohamed 2010]
- 700 µmol/min/mg (purified native mutant enzyme, pH 5.0, 20°C); Microbacterium foliorum [Roohi 2018]
- 72 µmol/min/mg (purified to near homogeneity, pH 5.0, 50°C); Bacillus amyloliquefaciens [Gangadharan 2009]
- 72.5 µmol/min/mg (45°C, pH 5.0); Ruminococcus bromii [Jung 2019]
- 72.5 µmol/min/mg (purified recombinant His-tagged enzyme, pH 5.0, 45°C, substrate pullulan); Ruminococcus bromii [Jung 2019]
- 75 µmol/min/mg; Vigna angularis [Mar 2003]
- 75.8 µmol/min/mg (pH 7.0, 60°C); Brevibacillus laterosporus [Manoj Kumar 2013]
- 7826 µmol/min/mg; Alkalimonas amylolytica [Wang 2006]
- 79.8 µmol/min/mg (purified enzyme, pH 8.5, 55°C); Haloterrigena turkmenica [Santorelli 2016]
- 8 µmol/min/mg (purified enzyme form II); Mytilus galloprovincialis [Lombrana 2005]
- 8.3 µmol/min/mg (enzyme immobilized on chitin); Bacillus subtilis [Abdel-Naby 1998]
- 8.9 µmol/min/mg (purified recombinant His-tagged wild-type enzyme AmyP, pH 7.5, 40°C, substrate pea starch); uncultured bacterium [Peng 2018]
- 804.88 µmol/min/mg (purified native wild-type enzyme, pH 8.0, 20°C); Microbacterium foliorum [Roohi 2018]
- 838.9 µmol/min/mg; Fusicoccum sp. [Champreda 2007]
- 8600 µmol/min/mg (purified recombinant mutant enzyme Gs4j-amyA, pH 5.5, 60°C); Geobacillus sp. 4j [Jiang 2015]
- 9.7 µmol/min/mg (purified recombinant His6-tagged enzyme, pH 5.0, 20°C); Bifidobacterium longum [Lee 2016]
- 975 µmol/min/mg; Eleusine coracana [Nirmala 2003]
- 98.4 µmol/min/mg (purified alpha-amylase I); Heterorhabditis bacteriophora [Mohamed 2004]
- 980 µmol/min/mg (substrate: starch, pH 7.0, 50°C); Corallococcus sp. EGB [Zhou 2018]

Function:
- N-terminal amino acid sequencing using mass spectrometry for analysis and homology modelling of the catalytic domain, overview; Bacillus amyloliquefaciens [Du 2018]
- at least one essential cysteine residue is located in the active site of the enzyme; Anoxybacillus sp. AH1 [Acer 2016]
- both purified wild-type enzyme and mutant enzyme (from strain MFSD20) show very high stability with different detergents at 20°C, overview; Microbacterium foliorum [Roohi 2018]
- determination of the structure of carbohydrate binding CBM58-binding site, the active site, and the surface starch-binding site, directly adjacent to the reducing end of the active site; Bacteroides thetaiotaomicron [Koropatkin 2010]
- docking study of the enzyme with maltose; Paenibacillus sp. SSG-1 [Xu 2018]
- enzyme activity is equally high in distilled water, citrate buffer, acetate buffer, and phosphate buffer; Aspergillus oryzae [Abdullah 2015]
- enzyme modification using 1-ethyl-3-(3-dimethylaminopropyl)carbodiimide hydrochloride in the presence of a nucleophile, AME, to activate the carboxyl groups of the enzyme, comparisons in anion and cation exchange chromatographies and by native PAGE, overview. The modifications project into the bulk solvent. The enhanced thermostability leads to increased productivity; Aspergillus oryzae [Siddiqui 2010]
- enzyme structure homology model building and structure analysis using analysis multiple sequence alignment, overview. The overall structure of amylase AMY121 is composed by three distinct domains (A-C), which are typical in liquefying-type bacterial alpha-amylases, location of residue Lys209 in domain B; uncultured bacterium [Yang 2016]
- enzyme three-dimensional structure homology modelling, overview; Tepidimonas fonticaldi [Allala 2019]
- homology modeling and molecular docking of alpha-amylase from Callosobruchus chinensis and comparison to the alpha-amylase from Tribolium castaneum showing structural differences between these two enzymes, overview; Callosobruchus chinensis, Tribolium castaneum [Channale 2016]
- homology modeling of native AmyS and mutant AmySxadDELTAR179-G180 structures are created using the wild-type BStA (PDB ID 1HVX) as a template. A small extra loop containing residues Arg179-Gly180 is located in domain B of AmyS; Geobacillus stearothermophilus [Gai 2018]
- molecular docking of maltotriose to wild-type and mutant enzymes, overview; Rhizopus arrhizus [Li 2018]
- presence of three conserved catalytic residues of alpha-amylase, two Ca2+-binding sites, and seven conserved peptide sequences. The enzyme also carries two potential surface/secondary-binding site (SBS) residues (Trp 237 and Tyr 409) that might be playing crucial roles in both the enzyme activity and also the binding of starch granules. Enzyme structure homology modelling using the structure of alpha-amylase from Aspergillus oryzae strain RIB40 (PDB ID 2TAA); Aspergillus flavus [Karim 2018]
- structure-function analysis of recombinant enzyme Blamy-I, homology modeling of the three-dimensional structure of Blamy-I using the X-ray crystallography structure of alpha-amylase, PDB ID 1ob0A, as the template; Bacillus licheniformis [Roy 2015]
- the catalytic triad is composed of conserved residues Asp309, Glu338, and Asp417; Pseudoalteromonas sp. 2-3 [Sanchez 2019]
- the enzyme may be involved in the accumulation of maltose in Corallococcus media; Corallococcus sp. EGB [Zhou 2018]
- three-dimensional structure determination of enzyme AGXA by homology modelling using alpha-amylase (PDB ID 5A2A) as the template; Anoxybacillus sp. GXS-BL [Liao 2019]
- three-dimensional structure homology modeling of isozymes HaAmy1 and HaAmy2; Helicoverpa armigera [Bhide 2015]
- evolution (enzyme Amy from Paenibacillus sp. SSG-1 exhibits unexpectedly sequence similarity and evolutionary relationships with alpha-glucanotransferase, homology modelling, using the crystal structure of a secretory alpha-amylase AmyA (PDB ID: 1WZA) as the template, and phylogenetic analysis); Paenibacillus sp. SSG-1 [Xu 2018]
- evolution (hypothesis of horizontal gene transfer); Lactococcus lactis [Wasko 2010]
- evolution (phylogenetic tree of coleopteran alpha-amylases); Callosobruchus chinensis, Tribolium castaneum [Channale 2016]
- evolution (the alpha-amylase has an alpha-1,4-glucan-maltose-1-phosphate maltosyltransferase domain (IPR021828) (aa 20-206) and a GH13 family domain (aa 199-574) of glycoside hydrolase (IPR015902)); Arthrobacter agilis [Kim 2017]
- evolution (the enzyme belongs to glycosyl hydrolase family 13, GH13, capable of acting on alpha-1,4-bonds only. The peptide sequence (residues 22-399) is homologous to glycoside hydrolase superfamily (IPR017853) containing glycosyl hydrolase, family 13, catalytic domain (residues 34-390) (IPR006047-Interpro), and alpha-amylase catalytic domain, AmyAc_euk_AmyA (residues 26-395) (cd11319-CDD NCBI). Near the C-terminal (residues 407-496), the deduced peptide sequence also contains an alpha-amylase domain DUF1966 (IPR015340, pfam09260)); Aspergillus flavus [Karim 2018]
- evolution (the enzyme belongs to the glycoside hydrolase family 13, GH13); Bifidobacterium longum [Lee 2016]
- evolution (the enzyme belongs to the glycosyl hydrolase family 13, GH13); Homo sapiens, Ruminococcus bromii, Pseudoalteromonas sp. 2-3 [Zhao 2018, Jung 2019, Sanchez 2019]
- evolution (the enzyme belongs to the glycosyl hydrolase family 13, GH13. The enzyme has the characteristic structure of alpha-amylases belonging to the GH family 13 with a single polypeptide chain folded into the three domains A-C); Haloterrigena turkmenica [Santorelli 2016]
- evolution the enzyme belongs to the glycosyl hydrolase family 13, GH13 Exiguobacterium sp. SH3 the catalytic triad is formed by residues D210,E239, and D307 Exiguobacterium sp. SH3; Exiguobacterium sp. [Emampour 2015]
- malfunction (construction of the alpha-amylase deletion strain. Inactivation of the amyA gene results in a complete loss of activity, suggesting that the same protein is responsible for the alpha-amylase activity at both locations, extracellular and intracellular); Sulfolobus acidocaldarius [Ellen 2009]
- malfunction (effects of BGTG-1 silencing in males on precopulatory behaviour and reproductive performance, overview. The attenuation of BGTG-1 gene and protein expression has no impact on precopulatory behaviours exhibited by paired adult males and females); Blattella germanica [Myers 2018]
- malfunction (late maturity alpha-amylase (LMA) and preharvest sprouting (PHS) are genetic defects in wheat. They are both characterized by the expression of specific isoforms of alpha-amylase in particular genotypes in the grain prior to harvest. The enhanced expression of alpha-amylase in both LMA and PHS results in a reduction in Falling Number (FN), a test of gel viscosity, and subsequent downgrading of the grain, along with a reduced price for growers. Wheat in which isoform alpha-amylase (TaAmy3) is overexpressed in the endosperm of developing grain to levels of up to 100fold higher than the wild-type shows low FN similar to those seen in LMA- or PHS-affected grains. This increase has no detrimental effect on starch structure, flour composition and enhanced baking quality, in small-scale baking tests); Triticum aestivum [Ral 2016]
- metabolism (the enzyme is essential for starch metabolism); Sulfolobus acidocaldarius [Choi KH 2015]
- physiological function (SusG is the alpha-amylase expressed concomitantly with Sus-CDEF on the outer surface of the cell and is absolutely required for growth on starch); Bacteroides thetaiotaomicron [Koropatkin 2010]
- physiological function (alpha-amylases are classical calcium-binding enzymes, which randomly hydrolyze internal alpha-1,4-glucosidic linkages in starch to produce smaller molecular mass maltodextrins, maltooligosaccharides and glucose); Geobacillus stearothermophilus [Gai 2018]
- physiological function (alpha-amylases catalyze the hydrolysis of internal alpha-D-(1,4)-glucosidic linkages in starch, glycogen, and related oligo- and polysaccharides to produce maltodextrins, maltooligosaccharides, and glucose); Bacillus licheniformis [Priyadharshini 2010b]
- physiological function (alpha-amylases randomly cleave the internal glycosidic bond of the starch chain producing shorter oligosaccharides); Haloterrigena turkmenica [Santorelli 2016]
- physiological function (as one of receptors of the acquired membrane, human salivary alpha-amylase (HSA) plays an important role in the formation of caries. The conformation of the enzyme is altered in the presence of SPC-tetramer. The conformation changes of enzyme HSA might contribute to the reduction of the adhesion of cariogenic bacteria and finally decrease the occurrence of dental caries. Preventive effect of Sorghum procyanidins on dental caries); Homo sapiens [Zhao 2018]
- physiological function (comparison of chloride-dependent alpha-amylases from a psychrophilic Antarctic bacterium, the ectothermic fruit fly, the homeothermic pig and from a thermophilic actinomycete reveals striking continuum in the functional properties of the enzymes coupled to their structural stability and related to the thermal regime of the source organism); Sus scrofa, Thermobifida fusca, Pseudoalteromonas haloplanktis, Drosophila melanogaster [Cipolla 2012]
- physiological function (enzyme Amy may play an important role in utilizing maltooligosaccharides that are released from extracellular alpha-glucan or storage alpha-glucan (glycogen) in Paenibacillus sp. SSG-1); Paenibacillus sp. SSG-1 [Xu 2018]

References:
[von Tigerstrom 1987] von Tigerstrom, R.G.; Stelmaschuk, S. Purification and partial characterization of an amylase from Lysobacter brunescens (1987), J. Gen. Microbiol., 133, 3437-3443.
[Reddy 1987] Reddy, M.K.; Heda, G.D.; Reddy, J.K. Purification and characterization of alpha-amylase from rat pancreatic acinar carcinoma. Comparison with pancreatic alpha-amylase (1987), Biochem. J., 242, 681-687.
[Igarashi 1998] Igarashi, K.; Hatada, Y.; Hagihara, H.; Saeki, K.; Takaiwa, M.; Uemura, T.; Ara, K.; Ozaki, K.; Kawai, S.; Kobayashi, T.; Ito, S. Enzymatic properties of a novel liquefying alpha-amylase from an alkaliphilic Bacillus isolate and entire nucleotide and amino acid sequences (1998), Appl. Environ. Microbiol., 64, 3282-3289.
[Iefuji 1996] Iefuji, H.; Chino, M.; Kato, M.; Iimura, Y. Raw-starch-digesting and thermostable alpha-amylase from the yeast Cryptococcus sp. S-2: purification, characterization, cloning and sequencing (1996), Biochem. J., 318, 989-996.
[Chang 1995] Chang, C.T.; Tang, M.S.; Lin, C.F. Purification and properties of alpha-amylase from Aspergillus oryzae ATCC 76080 (1995), Biochem. Mol. Biol. Int., 36, 185-193.
[Abdel-Naby 1998] Abdel-Naby, M.A.; Hashem, A.M.; Esawy, M.A.; Abdel-Fattah, A.F. Immobilization of Bacillus subtilis alpha-amylase and characterization of its enzymatic properties (1998), Microbiol. Res., 153, 319-325.
[Sugita 1997] Sugita, H.; Kuruma, A.; Deguchi, Y. Purification and Some Properties of an ?-Amylase from an Anaerobic Bacterium Isolated from Coastal Sediment. (1997), Biosci. Biotechnol. Biochem., 61, 1757-1759.
[Zoltowska 2001] Zoltowska, K. Purification and characterization of alpha-amylases from the intestine and muscle of Ascaris suum (Nematoda) (2001), Acta Biochim. Pol., 48, 763-774.
[Rodriguez Sanoja 2000] Rodriguez Sanoja, R.; Morlon-Guyot, J.; Jore, J.; Pintado, J.; Juge, N.; Guyot, J.P. Comparative characterization of complete and truncated forms of Lactobacillus amylovorus alpha-amylase and role of the C-terminal direct repeats in raw-starch binding (2000), Appl. Environ. Microbiol., 66, 3350-3356.
[Hagihara 2001] Hagihara, H.; Igarashi, K.; Hayashi, Y.; Endo, K.; Ikawa-Kitayama, K.; Ozaki, K.; Kawai, S.; Ito, S. Novel alpha-amylase that is highly resistant to chelating reagents and chemical oxidants from the alkaliphilic Bacillus isolate KSM-K38 (2001), Appl. Environ. Microbiol., 67, 1744-1750.
[Aquino 2003a] Aquino, A.C.; Jorge, J.A.; Terenzi, H.F.; Polizeli, M.L. Studies on a thermostable alpha-amylase from the thermophilic fungus Scytalidium thermophilum (2003), Appl. Microbiol. Biotechnol., 61, 323-328.
[Rydberg 2002] Rydberg, E.H.; Li, C.; Maurus, R.; Overall, C.M.; Brayer, G.D.; Withers, S.G. Mechanistic analyses of catalysis in human pancreatic alpha-amylase: detailed kinetic and structural studies of mutants of three conserved carboxylic acids (2002), Biochemistry, 41, 4492-4502.
[Mar 2003] Mar, S.S.; Mori, H.; Lee, J.H.; Fukuda, K.; Saburi, W.; Fukuhara, A.; Okuyama, M.; Chiba, S.; Kimura, A. Purification, characterization, and sequence analysis of two alpha-amylase isoforms from azuki bean, Vigna angularis, showing different affinity towards beta-cyclodextrin sepharose (2003), Biosci. Biotechnol. Biochem., 67, 1080-1093.
[Petrova 2000] Petrova, S.D.; Ilieva, S.Z.; Bakalova, N.G.; Atev, A.P.; Bhat, M.K.; Kolev, D.N. Production and characterization of extracellular alpha-amylases from the thermophilic fungus Thermomyces lanuginosus (wild and mutant strains) (2000), Biotechnol. Lett., 22, 1619-1624.
[Ranwala 2000] Ranwala, A.P.; Miller, W.B. Purification and characterization of an endoamylase from tulip (Tulipa gesneriana) bulbs (2000), Physiol. Plant., 109, 388-395.
[Nirmala 2003] Nirmala, M.; Muralikrishna, G. Three alpha-amylases from malted finger millet (Ragi, Eleusine coracana, Indaf-15) - purification and partial characterization (2003), Phytochemistry, 62, 21-30.
[Mohamed 2004] Mohamed, M.A. Purification and characterization of alpha-amylase from the infective juveniles of the nematode Heterorhabditis bacteriophora (2004), Comp. Biochem. Physiol. B, 139, 1-9.
[Lombrana 2005] Lombrana, M.; Suarez, P.; San Juan, F. Two forms of alpha-amylase in mantle tissue of Mytilus galloprovincialis: purification and molecular properties of form II (2005), Comp. Biochem. Physiol. B, 142, 56-66.
[Najafi 2005a] Najafi, M.F.; Kembhavi, A. One step purification and characterization of an extracellular alpha-amylase from marine Vibrio sp. (2005), Enzyme Microb. Technol., 36, 535-539.
[De 2005] De, M.; Das, K.P.; Chakrabartty, P.K. Purification and characterization of alpha-amylase from Bacillus amyloliquefaciens NCIM 2829 (2005), Indian J. Biochem. Biophys., 42, 287-294.
[Babacan 2005] Babacan, S.; Rand, A.G. Purification of amylase from honey (2005), J. Food Sci., 70, C413-C418.
[Najafi 2005b] Najafi, M.F.; Deobagkar, D.; Deobagkar, D. Purification and characterization of an extracellular alpha-amylase from Bacillus subtilis AX20 (2005), Protein Expr. Purif., 41, 349-354.
[Nagarajan 2006] Nagarajan, D.R.; Rajagopalan, G.; Krishnan, C. Purification and characterization of a maltooligosaccharide-forming alpha-amylase from a new Bacillus subtilis KCC103 (2006), Appl. Microbiol. Biotechnol., 73, 591-597.
[Champreda 2007] Champreda, V.; Kanokratana, P.; Sriprang, R.; Tanapongpipat, S.; Eurwilaichitr, L. Purification, biochemical characterization, and gene cloning of a new extracellular thermotolerant and glucose tolerant maltooligosaccharide-forming alpha-amylase from an endophytic ascomycete Fusicoccum sp. BCC4124 (2007), Biosci. Biotechnol. Biochem., 71, 2010-2020.
[Wang 2006] Wang, N.; Zhang, Y.; Wang, Q.; Liu, J.; Wang, H.; Xue, Y.; Ma, Y. Gene cloning and characterization of a novel alpha-amylase from alkaliphilic Alkalimonas amylolytica (2006), Biotechnol. J., 1, 1258-1265.
[Wang 2007] Wang, L.; Zhou, Q.; Chen, H.; Chu, Z.; Lu, J.; Zhang, Y.; Yang, S. Efficient solubilization, purification of recombinant extracellular alpha-amylase from Pyrococcus furiosus expressed as inclusion bodies in Escherichia coli (2007), J. Ind. Microbiol. Biotechnol., 34, 187-192.
[Zhang 2008] Zhang, J.W.; Zeng, R.Y. Purification and characterization of a cold-adapted alpha-amylase produced by Nocardiopsis sp. 7326 isolated from Prydz Bay, Antarctic (2008), Mar. Biotechnol., 10, 75-82.
[Gangadharan 2009] Gangadharan, D.; Nampoothiri, K.M.; Sivaramakrishnan, S.; Pandey, A. Biochemical characterization of raw-starch-digesting alpha amylase purified from Bacillus amyloliquefaciens (2009), Appl. Biochem. Biotechnol., 158, 653-662.
[Mohamed 2010] Mohamed, S.A.; Drees, E.A.; El-Badry, M.O.; Fahmy, A.S. Biochemical properties of alpha-amylase from peel of Citrus sinensis cv. Abosora (2010), Appl. Biochem. Biotechnol., 160, 2054-2065.
[Hmidet 2010] Hmidet, N.; Maalej, H.; Haddar, A.; Nasri, M. A Novel alpha-amylase from Bacillus mojavensis A21: Purification and biochemical characterization (2010), Appl. Biochem. Biotechnol., 162, 1018-1030.
[Mollania 2010] Mollania, N.; Khajeh, K.; Hosseinkhani, S.; Dabirmanesh, B. Purification and characterization of a thermostable phytate resistant alpha-amylase from Geobacillus sp. LH8 (2010), Int. J. Biol. Macromol., 46, 27-36.
[Asoodeh 2010] Asoodeh, A.; Chamani, J.; Lagzian, M. A novel thermostable, acidophilic alpha-amylase from a new thermophilic Bacillus sp. Ferdowsicous isolated from Ferdows hot mineral spring in Iran: Purification and biochemical characterization (2010), Int. J. Biol. Macromol., 46, 289-297.
[Galdino 2011] Galdino, A.S.; Silva, R.N.; Lottermann, M.T.; Alvares, A.C.; de Moraes, L.M.; Torres, F.A.; de Freitas, S.M.; Ulhoa, C.J. Biochemical and structural characterization of Amy1: an alpha-amylase from Cryptococcus flavus expressed in Saccharomyces cerevisiae (2011), Enzyme Res., 2011, 157294.
[Yang 2010b] Yang, C.H.; Huang, Y.C.; Chen, C.Y.; Wen, C.Y. Heterologous expression of Thermobifida fusca thermostable alpha-amylase in Yarrowia lipolytica and its application in boiling stable resistant sago starch preparation (2010), J. Ind. Microbiol. Biotechnol., 37, 953-960.
[Wasko 2010] Wasko, A.; Polak-Berecka, M.; Targonski, Z. A new protein of alpha-amylase activity from Lactococcus lactis (2010), J. Microbiol. Biotechnol., 20, 1307-1313.
[Priyadharshini 2010b] Priyadharshini, R.; Manoharan, S.; Hemalatha, D.; Gunasekaran, P. Repeated random mutagenesis of alpha-amylase from Bacillus licheniformis for improved pH performance (2010), J. Microbiol. Biotechnol., 20, 1696-1701.
[Kumari 2010] Kumari, A.; Singh, V.K.; Fitter, J.; Polen, T.; Kayastha, A.M. Alpha-amylase from germinating soybean (Glycine max) seeds - purification, characterization and sequential similarity of conserved and catalytic amino acid residues (2010), Phytochemistry, 71, 1657-1666.
[Siddiqui 2010] Siddiqui, K.S.; Poljak, A.; De Francisci, D.; Guerriero, G.; Pilak, O.; Burg, D.; Raftery, M.J.; Parkin, D.M.; Trewhella, J.; Cavicchioli, R. A chemically modified alpha-amylase with a molten-globule state has entropically driven enhanced thermal stability (2010), Protein Eng. Des. Sel., 23, 769-780.
[Koropatkin 2010] Koropatkin, N.M.; Smith, T.J. SusG: a unique cell-membrane-associated alpha-amylase from a prominent human gut symbiont targets complex starch molecules (2010), Structure, 18, 200-215.
[Dong 1997] Dong, G.; Vieille, C.; Savchenko, A.; Zeikus, J. Cloning, sequencing, and expression of the gene encoding extracellular alpha-amylase from Pyrococcus furiosus and biochemical characterization of the recombinant enzyme (1997), Appl. Environ. Microbiol., 63, 3569-3576.
[Ellen 2009] Ellen, A.F.; Albers, S.V.; Driessen, A.J. Comparative study of the extracellular proteome of Sulfolobus species reveals limited secretion. (2009), Extremophiles, 14, 87-98.
[Moshfegh 2013] Moshfegh, M.; Shahverdi, A.R.; Zarrini, G.; Faramarzi, M.A. Biochemical characterization of an extracellular polyextremophilic alpha-amylase from the halophilic archaeon Halorubrum xinjiangense (2013), Extremophiles, 17, 677-687.
[Manoj Kumar 2013] Manoj Kumar, N.; Muthukumaran, C.; Jayaraman, G. Thermostable alpha-amylase enzyme production from Bacillus laterosporus: Statistical optimization, purification and characterization (2013), Biocatal. Agricult. Biotechnol., 2, 38-44.
[Sen 2014] Sen, S.; Dora, T.; Das, P.; Raut, S. Thermostable alpha-amylase enzyme production from hot spring isolates Alcaligenes faecalis SSB17 - statistical optimization (2014), Biocatal. Agricult. Biotechnol., 3, 218-226.
[Cipolla 2012] Cipolla, A.; Delbrassine, F.; Da Lage, J.L.; Feller, G. Temperature adaptations in psychrophilic, mesophilic and thermophilic chloride-dependent alpha-amylases (2012), Biochimie, 94, 1943-1950.
[Choi KH 2015] Choi KH, Cha J. Membrane-bound amylopullulanase is essential for starch metabolism of Sulfolobus acidocaldarius DSM639 (2015), Extremophiles, 19, 909-920.
[Aquino 2003b] Aquino, A.C.; Jorge, J.A.; Terenzi, H.F.; Polizeli, M.L. Studies on a thermostable alpha-amylase from the thermophilic fungus Scytalidium thermophilum (2003), Appl. Microbiol. Biotechnol., 61, 323-328 .
[Karim 2018] Karim, K.M.R.; Husaini, A.; Sing, N.N.; Sinang, F.M.; Roslan, H.A.; Hussain, H. Purification of an alpha amylase from Aspergillus flavus NSH9 and molecular characterization of its nucleotide gene sequence (2018), 3 Biotech, 8, 204 .
[Kim 2017] Kim, S.M.; Park, H.; Choi, J.I. Cloning and characterization of cold-adapted alpha-amylase from antarctic Arthrobacter agilis (2017), Appl. Biochem. Biotechnol., 181, 1048-1059 .
[Zhou 2018] Zhou, J.; Li, Z.; Zhang, H.; Wu, J.; Ye, X.; Dong, W.; Jiang, M.; Huang, Y.; Cui, Z. Novel maltogenic amylase CoMA from Corallococcus sp. strain EGB catalyzes the conversion of maltooligosaccharides and soluble starch to maltose (2018), Appl. Environ. Microbiol., 84, e00152-18 .
[Peng 2018] Peng, H.; Li, R.; Li, F.; Zhai, L.; Zhang, X.; Xiao, Y.; Gao, Y. Extensive hydrolysis of raw rice starch by a chimeric alpha-amylase engineered with alpha-amylase (AmyP) and a starch-binding domain from Cryptococcus sp. S-2 (2018), Appl. Microbiol. Biotechnol., 102, 743-750 .
[Bhanja Dey 2015] Bhanja Dey, T.; Banerjee, R. Purification, biochemical characterization and application of alpha-amylase produced by Aspergillus oryzae IFO-30103 (2015), Biocatal. Agricult. Biotechnol., 4, 83-90 .
[Bhide 2015] Bhide, A.J.; Channale, S.M.; Patil, S.S.; Gupta, V.S.; Ramasamy, S.; Giri, A.P. Biochemical, structural and functional diversity between two digestive alpha-amylases from Helicoverpa armigera (2015), Biochim. Biophys. Acta, 1850, 1719-1728 .
[Li 2018] Li, S.; Yang, Q.; Tang, B.; Chen, A. Improvement of enzymatic properties of Rhizopus oryzae alpha-amylase by site-saturation mutagenesis of histidine 286 (2018), Enzyme Microb. Technol., 117, 96-102 .
[Acer 2016] Acer, O.e.; Bekler, F.M.; Pirinccioglu, H.; Gueven, R.G.; Gueven, K. Purification and characterization of thermostable and detergent-stable alpha-amylase from Anoxybacillus sp. AH1 (2016), Food Technol. Biotechnol., 54, 70-77 .
[Gai 2018] Gai, Y.; Chen, J.; Zhang, S.; Zhu, B.; Zhang, D. Property improvement of alpha-amylase from Bacillus stearothermophilus by deletion of amino acid residues arginine 179 and glycine 180 (2018), Food Technol. Biotechnol., 56, 58-64 .
[Channale 2016] Channale, S.M.; Bhide, A.J.; Yadav, Y.; Kashyap, G.; Pawar, P.K.; Maheshwari, V.L.; Ramasamy, S.; Giri, A.P. Characterization of two coleopteran alpha-amylases and molecular insights into their differential inhibition by synthetic alpha-amylase inhibitor, acarbose (2016), Insect Biochem. Mol. Biol., 74, 1-11 .
[Myers 2018] Myers, A.J.; Gondhalekar, A.D.; Fardisi, M.; Pluchar, K.D.; Saltzmann, K.D.; Bennett, G.W.; Scharf, M.E. RNA interference and functional characterization of a tergal gland alpha amylase in the German cockroach, Blattella germanica L. (2018), Insect Mol. Biol., 27, 143-153 .
[Wu 2018] Wu, X.; Wang, Y.; Tong, B.; Chen, X.; Chen, J. Purification and biochemical characterization of a thermostable and acid-stable alpha-amylase from Bacillus licheniformis B4-423 (2018), Int. J. Biol. Macromol., 109, 329-337 .
[Du 2018] Du, R.; Song, Q.; Zhang, Q.; Zhao, F.; Kim, R.C.; Zhou, Z.; Han, Y. Purification and characterization of novel thermostable and Ca-independent alpha-amylase produced by Bacillus amyloliquefaciens BH072 (2018), Int. J. Biol. Macromol., 115, 1151-1156 .
[Sudan 2018] Sudan, S.K.; Kumar, N.; Kaur, I.; Sahni, G. Production, purification and characterization of raw starch hydrolyzing thermostable acidic alpha-amylase from hot springs, India (2018), Int. J. Biol. Macromol., 117, 831-839 .
[Zhao 2018] Zhao, L.; Wang, F.; Lu, Q.; Liu, R.; Tian, J.; Huang, Y. Study on interaction between human salivary alpha-amylase and Sorghum procyanidin tetramer binding characteristics and structural analysis (2018), Int. J. Biol. Macromol., 118, 1136-1141 .
[Wang 2019] Wang, Y.C.; Zhao, N.; Ma, J.W.; Liu, J.; Yan, Q.J.; Jiang, Z.Q. High-level expression of a novel alpha-amylase from Thermomyces dupontii in Pichia pastoris and its application in maltose syrup production (2019), Int. J. Biol. Macromol., 127, 683-692 .
[Jung 2019] Jung, J.H.; An, Y.K.; Son, S.Y.; Jeong, S.Y.; Seo, D.H.; Kim, M.K.; Park, C.S. Characterization of a novel extracellular alpha-amylase from Ruminococcus bromii ATCC 27255 with neopullulanase-like activity (2019), Int. J. Biol. Macromol., 130, 605-614 .
[Allala 2019] Allala, F.; Bouacem, K.; Boucherba, N.; Azzouz, Z.; Mechri, S.; Sahnoun, M.; Benallaoua, S.; Hacene, H.; Jaouadi, B.; Bouanane-Darenfed, A. Purification, biochemical, and molecular characterization of a novel extracellular thermostable and alkaline alpha-amylase from Tepidimonas fonticaldi strain HB23 (2019), Int. J. Biol. Macromol., 132, 558-574 .
[Homaei 2016] Homaei, A.; Ghanbarzadeh, M.; Monsef, F. Biochemical features and kinetic properties of alpha-amylases from marine organisms (2016), Int. J. Biol. Macromol., 83, 306-314 .
[Santorelli 2016] Santorelli, M.; Maurelli, L.; Pocsfalvi, G.; Fiume, I.; Squillaci, G.; La Cara, F.; Del Monaco, G.; Morana, A. Isolation and characterisation of a novel alpha-amylase from the extreme haloarchaeon Haloterrigena turkmenica (2016), Int. J. Biol. Macromol., 92, 174-184 .
[Lee 2016] Lee, H.W.; Jeon, H.Y.; Choi, H.J.; Kim, N.R.; Choung, W.J.; Koo, Y.S.; Ko, D.S.; You, S.; Shim, J.H. Characterization and application of BiLA, a psychrophilic alpha-amylase from Bifidobacterium longum (2016), J. Agric. Food Chem., 64, 2709-2718 .
[Roy 2015] Roy, J.K.; Manhar, A.K.; Nath, D.; Mandal, M.; Mukherjee, A.K. Cloning and extracellular expression of a raw starch digesting alpha-amylase (Blamy-I) and its application in bioethanol production from a non-conventional source of starch (2015), J. Basic Microbiol., 55, 1287-1298 .
[Roohi 2018] Roohi, A.; Kuddus, M. Strain improvement studies on Microbacterium foliorum GA2 for production of alpha-amylase in solid state fermentation Biochemical characteristics and wash performance analysis at low temperatures (2018), J. Gen. Appl. Microbiol., 63, 347-354 .
[Emampour 2015] Emampour, M.; Noghabi, K.; Zahiri, H. Molecular cloning and biochemical characterization of a novel cold-adapted alpha-amylase with multiple extremozyme characteristics (2015), J. Mol. Catal. B, 111, 79-86 .
[Yang 2016] Yang, J.; Li, L.; Xiao, Y.; Li, J.; Long, L.; Wang, F.; Zhang, S. Identification and thermoadaptation engineering of thermostability conferring residue of deep sea bacterial alpha-amylase AMY121 (2016), J. Mol. Catal. B, 126, 56-63 .
[Abdullah 2015] Abdullah, R.; Ikram-Ul-Ha, I. Purification and characterisation of alpha-amylase produced by mutant strain of Aspergillus oryzae EMS-18 (2015), Nat. Prod. Res., 29, 710-716 .
[Ral 2016] Ral, J.P.; Whan, A.; Larroque, O.; Leyne, E.; Pritchard, J.; Dielen, A.S.; Howitt, C.A.; Morell, M.K.; Newberry, M. Engineering high alpha-amylase levels in wheat grain lowers Falling Number but improves baking properties (2016), Plant Biotechnol. J., 14, 364-376 .
[Shukla 2015] Shukla, R.; Singh, S. Characteristics and thermodynamics of alpha-amylase from thermophilic actinobacterium, Laceyella sacchari TSI-2 (2015), Process Biochem., 50, 2128-2136 .
[Paul 2017] Paul, J.; Lall, B.; Jadhav, S.; Tiwari, K. Parameters optimization and kinetics study of alpha-amylase enzyme of Bacillus sp. MB6 isolated from vegetable waste (2017), Process Biochem., 52, 123-129 .
[Jiang 2015] Jiang, T.; Cai, M.; Huang, M.; He, H.; Lu, J.; Zhou, X.; Zhang, Y. Characterization of a thermostable raw-starch hydrolyzing alpha-amylase from deep-sea thermophile Geobacillus sp. (2015), Protein Expr. Purif., 114, 15-22 .
[Xu 2018] Xu, Q.; Cao, Y.; Li, X.; Liu, L.; Qin, S.; Wang, Y.; Cao, Y.; Xu, H.; Qiao, D. Purification and characterization of a novel intracellular alpha-amylase with a wide variety of substrates hydrolysis and transglycosylation activity from Paenibacillus sp. SSG-1 (2018), Protein Expr. Purif., 144, 62-70 .
[Sanchez 2019] Sanchez, A.C.; Ravanal, M.C.; Andrews, B.A.; Asenjo, J.A. Heterologous expression and biochemical characterization of a novel cold-active alpha-amylase from the Antarctic bacteria Pseudoalteromonas sp. 2-3 (2019), Protein Expr. Purif., 155, 78-85 .
[Liao 2019] Liao, S.M.; Liang, G.; Zhu, J.; Lu, B.; Peng, L.X.; Wang, Q.Y.; Wei, Y.T.; Zhou, G.P.; Huang, R.B. Influence of calcium ions on the thermal characteristics of alpha-amylase from thermophilic Anoxybacillus sp. GXS-BL (2019), Protein Pept. Lett., 26, 148-157 .
[Adejuwon 2011] Adejuwon, A.O. Nutritional factors affecting the production of alpha-amylase in Lasiodiplodia theobromae Pat. (2011), Biotechnol. Bioinf. Bioeng., 1, 131-135 .
[Adejuvon 2018] Adejuvon, A.; Tsygankova, V.A.; Alonge, A. Effect of cultivation conditions on activity of alpha-amylase from a tropical strain Aspergillus flavus Link (2018), J. Microbiol. Biotechnol. Food Sci., 7, 571-575 .